Organism: Xylella fastidiosa (strain M23)

Sub-pathway: 3-deoxy-D-manno-octulosonate from D-ribulose 5-phosphate
Step 2 of 3: 2-dehydro-3-deoxyphosphooctonate aldolase, gene kdsA (XfasM23_0567), UniProt B2I936, EC 2.5.1.55
  D-arabinose 5-phosphate + phosphoenolpyruvate + H2O = 3-deoxy-alpha-D-manno-2-octulosonate-8-phosphate + phosphate [RHEA:14053]
  Location: Cytoplasm
  Evidence for the pathway: by sequence model

Pathway: 3-deoxy-D-manno-octulosonate biosynthesis (carbohydrate biosynthesis) in Xylella fastidiosa (strain M23).
